MNXR137679: nicotinate-nucleotide-dimethylbenzimidazole phosph or ibosyltransferase

Reaction: 5,6-dimethylbenzimidazole (MNXM1531) + Unknown1 (MNXM22377) = riboflavin (MNXM270)
Not balanced or not checked.
Compounds:
- 5,6-dimethylbenzimidazole (MNXM1531; chebi:15890), C9H10N2, charge 0, SMILES CC1=C(C)C=C2NC=NC2=C1
- Unknown1 (MNXM22377; envipathM:d817c31c-d879-44c8-913d-2963d42f8203/compound/9422b8f1-07f8-49db-964e-c3f10b736fad), C11H12ClNO, charge 0, SMILES CC(C)C(=O)/N=C/C1=C(Cl)C=CC=C1
- riboflavin (MNXM270; chebi:57986), C17H19N4O6, charge -1, SMILES CC1=C(C)C=C2C(=C1)N=C1C(=O)[N-]C(=O)N=C1N2C[C@H](O)[C@H](O)[C@H](O)CO

The same reaction in each source database:
- ModelSEED rxn13731 (nicotinate-nucleotide-dimethylbenzimidazole phosph or ibosyltransferase; NNDMBRT2): H+ + Riboflavin = Dimethylbenzimidazole + Unknown Product
